OptFlux repository model iCAC490: Pentose and glucuronate interconversions|pentose and glucuronate interconversions
Organism: Clostridium acetobutylicum ATCC 824
6 reactions and 5 genes.

1. D-glucuronate aldose-ketose-isomerase (R01482), EC 5.3.1.12
   D-Glucuronate <=> D-Fructuronate  (cytoplasm)
   Genes: CAC0692

2. D-altronate hydro-lyase (2-dehydro-3-deoxy-D-gluconate-forming) (R01540), EC 4.2.1.7
   D-Altronate => H2O + 2-Dehydro-3-deoxy-D-gluconate  (cytoplasm)
   Genes: CAC0696

3. 2-Dehydro-3-deoxy-D-gluconate:NAD+ 5-oxidoreductase (R01542), EC 1.1.1.125
   NAD+ + 2-Dehydro-3-deoxy-D-gluconate <=> NADH + H+ + (4S)-4,6-Dihydroxy-2,5-dioxohexanoate  (cytoplasm)
   Genes: CAC0361

4. D-Galacturonate aldose-ketose-isomerase (R01983), EC 5.3.1.12
   D-Galacturonate <=> D-Tagaturonate  (cytoplasm)
   Genes: CAC0692

5. D-Altronate:NAD+ 3-oxidoreductase (R02555), EC 1.1.1.58
   NAD+ + D-Altronate <=> NADH + H+ + D-Tagaturonate  (cytoplasm)
   Genes: CAC0695

6. D-mannonate hydro-lyase (R05606), EC 4.2.1.8
   D-Mannonate => H2O + 2-Dehydro-3-deoxy-D-gluconate  (cytoplasm)
   Genes: CAC1332

Genes: CAC0692, CAC0696, CAC0361, CAC0695, CAC1332